MNXR200224: reaction in the MetaNetX namespace

Reaction: (2R)-2-hydroxy-3-oxosuccinic acid = 2 H(+) + dihydroxyfumarate
Mass and charge balanced.

The same reaction in each source database:
- MetaCyc RXN-23711: dihydroxyfumarate <=> (3R)-oxaloglycolate
- MetaCyc RXN-23712: dihydroxyfumarate => (3R)-oxaloglycolate
